Subunit: ITGAM
Organism: Homo sapiens

Complexes listed under this subunit:
1. ITGAM, JAM3 [Cellinker]
2. ITGAM, PTN [PDB; PDB:8voi, PDB:8voh]
3. ITGAM x2 [PDB; PDB:1idn, PDB:1bhq, PDB:1bho, PDB:3qa3, PDB:8ce9, PDB:3q3g]